NDUFAF6 (Homo sapiens): relations recorded in Comparative Toxicogenomics Database

NDUFAF6 is affected by all-trans-retinoic acid [PMID 33167477]; atrazine [PMID 22378314]; benzo[a]pyrene [PMID 27901495]; bisphenol A [PMID 29275510, 33670352]; copper(II) sulfate [PMID 19549813]; dicrotophos [PMID 28302478]; gallic acid [PMID 34408198]; hydralazine [PMID 17183730]; lipopolysaccharide [PMID 31059760]; paracetamol [PMID 21420995, 25704631, 31059760, 33387578]; valproic acid [PMID 17183730, 23179753, 27188386].